mmu-miR-106a-3p
Mus musculus, miRTarBase

Content: experimentally tested microRNA to target interactions; genes are those of the organism named

Repressed targets with strong evidence (1):
- Pten (phosphatase and tensin homolog): Luciferase reporter assay, RNA-seq; PMID 32015501
